Pathway figure: Matrix stiffness boosts PDAC chemoresistance via SCD1-dependent lipid metabolic reprogramming
Paper: Matrix stiffness boosts PDAC chemoresistance via SCD1-dependent lipid metabolic reprogramming. Xue Zhang, et al. Regen Biomater. 2025;12(NA). PMC12308179, F8

Caption: Schematic overview showing that 3D matrix stiffness elicited lipid metabolism reprogramming to regulate PDAC chemoresistance via the mechanosensitive ion channel Piezo1-mediated SCD1, and the PI3K-Akt pathway participated in Piezo1-mediated SCD1 expression
